SynGO synapse annotation of Hnrnpul2
GO-CAM causal activity model. Organism: Mus musculus.
Rationale: The protein co-purifies with post-synaptic densities in a purification scheme starting from juvenile mouse hippocampus, and is identified by mass spectrometry. - The protein is listed in Sup.Table S12 tab "other fractions". 19/09/2018 Pim - Protein mentioned on row 3118 of Suppl.Table.12. Experimental description: "juvenile mouse hippocampus"

Annotated activities:
1. activity of Hnrnpul2 [PMID 25211037]
   occurs in: synapse (part of hippocampal formation) [PMID 25211037]

Gene products: Hnrnpul2